Candidate Homo sapiens genes, from OCR of the figure and alias matching: AKT1, BAX, BCL2, AKT2, PIK3R6, PIK3R5, AKT3, PIK3CD, BCL2L1, BAK1, PIK3CG, PIK3CA, PIK3CB, PIK3R3, PIK3R4

Caption: MAPkinase signalling. Mitogen-activated phosphorylated kinase signaling occurs through a common pathway. A cellular stimulus results in phosphorylation of MAP3K, which in turn phosphorylates MAP2K. MAP2K subsequently phosphorylates MAPK, resulting in altered transcription of the MAPK target genes. The different components of the two MAPK signaling pathways often affected in PDAC, the ERK pathway and the JNK pathway, are depicted in the boxes on each side of the signaling cascade.
Paper: Molecular Characteristics of Pancreatic Ductal Adenocarcinoma. Niki A. Ottenhof, et al. Patholog Res Int. 2011;2011:620601. PMC3068308, F4
Pathway figure: MAPkinase signalling
